Candidate Homo sapiens genes, from OCR of the figure and alias matching: FADD, TRADD, RIPK1, TRAF2, TRAF3, XIAP, RELB

Caption: Involvement of IAP proteins and IAP antagonists in the apoptosis and NF-κB pathways [, ]. a) Role of IAPs in the apoptosis pathway: IAPs negatively regulate both the intrinsic and extrinsic pathways. Certain chemotherapeutic agents activate intrinsic apoptosis through activation of Bcl-2 homology 3 (BH3)-only proteins, which leads to the release of cytochrome C and Smac from mitochondria and the activation caspase-9 and caspase-3/7. Activation of death receptors such as DR5 or Fas causes receptor trimerization and recruits Fas-associated death domain protein (FADD), triggering the caspase-8-mediated extrinsic pathway. Extrinsic death signals can crosstalk with the intrinsic pathway through truncated BID (tBID). XIAP negatively regulates both intrinsic and extrinsic pathways by inhibiting both caspases-3 and -9. Smac promotes apoptosis by binding XIAP. Melanoma IAP (ML-IAP) blocks apoptosis by depleting Smac from XIAP. IAPs are also involved in the regulation of NF-κB pathway. Activation of tumor necrosis factor receptor 1 (TNFR-1) induces the formation of complex 1, consisting of TNFR-associated via death domain (TRADD), receptor-interacting serine/threonine-protein kinase 1(RIPK1), TNFR-associated factor 2 (TRAF2) and cIAP1/2. cIAPs ubiquitinate but do not degrade RIPK1, which leads to the ubiquitination and proteasomal degradation of Inhibitor of NF-κB (IκB) and the translocation of p50 and the transcription factor RELA (p65) to the nucleus. Thus, cIAPs positively regulate the TNF-α-mediated activation of canonical NF-κB. In the non-canonical NF-κB pathway, cIAPs cause ubiquitination and proteasomal degradation of NF-κB-inducing kinase (NIK) and inhibit the non-canonical NF-kB signaling. b) Birinapant (BNT), as an IAP antagonist, binds to the BIR3 domains of cIAP1/2 and causes auto-ubiquitination and proteasomal degradation of the cIAPs. NIK is stabilized and non-canonical NF-κB signaling is activated. Loss of TRAF2-bound cIAP1/2 causes subsequent inhibition of canonical NF-κB activation, as well as formation of complex II (RIPK1, FADD, caspase-8 complex) and induction caspase-8-mediated apoptosis. Birinapant also releases activated caspases from XIAP and ML-IAP sequestration and induces both intrinsic and extrinsic apoptosis pathways.
Paper: Mechanism-based mathematical modeling of combined gemcitabine and birinapant in pancreatic cancer cells. Xu Zhu, et al. J Pharmacokinet Pharmacodyn. ;42(5):477-496. PMC4583820, Fig.1
Pathway figure: Involvement of IAP proteins and IAP antagonists in the apoptosis and NFKB pathways [, ]
